Ortholog: sphingolipid 8-(E)-desaturase
KEGG ortholog K13076
Symbol: SLD
EC: 1.14.19.18

[Functional classification]
- KEGG Orthology (KO) > Not Included in Pathway or Brite > Unclassified: metabolism > Enzymes with EC numbers
- Enzymes > 1. Oxidoreductases > 1.14  Acting on paired donors, with incorporation or reduction of molecular oxygen > 1.14.19  With oxidation of a pair of donors resulting in the reduction of O2 to two molecules of water > 1.14.19.18  sphingolipid 8-(E)-desaturase

[References]
- Takakuwa N et al. Isolation and characterization of the genes encoding delta(8)-sphingolipid desaturase from Saccharomyces kluyveri and Kluyveromyces lactis. Curr Microbiol 45:459-61 (2002) doi:10.1007/s00284-002-3860-0
